Organism: Homo sapiens
Source: PhosphoSitePlus regulatory sites

Modified sites with a known effect (19):
- K87 acetylation: ASHGYGGkFGVEQDR | domain HS1_rep | function: molecular association, regulation; intracellular localization | process: cell motility, inhibited | protein binding: ACTB (disrupted) | note: Acetylation prevents localization to membrane ruf?es. | PMID 17643370
- S113 phosphorylation: SKLSKHCsQVDSVRG | domain HS1_rep | function: molecular association, regulation | process: carcinogenesis, induced; cell motility, induced; cytoskeletal reorganization | protein binding: ARPC1B (induced); ARPC2 (induced) | note: destabilization of invadopodia structures through serine phosphorylation of cortactin; Arp2/3 complex binding;  S113A mutant dissasembled invadopodia only 30% of the time | PMID 24859002; 30562756
- K124 acetylation: SVRGFGGkFGVQMDR | domain HS1_rep | function: molecular association, regulation; intracellular localization | process: cell motility, inhibited | protein binding: ACTB (disrupted) | note: Acetylation prevents localization to membrane ruf?es. | PMID 17643370
- K161 acetylation: YSSGFGGkYGVQADR | domain HS1_rep | function: molecular association, regulation; intracellular localization | process: cell motility, inhibited | protein binding: ACTB (disrupted) | note: Acetylation prevents localization to membrane ruf?es. | PMID 17643370
- K198 acetylation: YSKGFGGkYGIDKDK | domain HS1_rep | function: molecular association, regulation; intracellular localization | process: cell motility, inhibited | protein binding: ACTB (disrupted) | note: Acetylation prevents localization to membrane ruf?es. | PMID 17643370
- K203 acetylation: GGKYGIDkDKVDKSA | domain HS1_rep | function: molecular association, regulation; intracellular localization | process: cell motility, inhibited | protein binding: ACTB (disrupted) | note: Acetylation prevents localization to membrane ruf?es. | PMID 17643370
- K235 acetylation: YVKGFGGkFGVQTDR | domain HS1_rep | function: molecular association, regulation; intracellular localization | process: cell motility, inhibited | protein binding: ACTB (disrupted) | note: Acetylation prevents localization to membrane ruf?es. | PMID 17643370
- S261 phosphorylation: EKLQLHEsQKDYKTG | domain HS1_rep | function: molecular association, regulation | protein binding: DYN2 (induced) | note: formation of matrix, endosomal accumulation of cortactin and its association with DYN2, endosome dynamics during the invasive program of breast tumor cells | PMID 24753582
- K272 acetylation: YKTGFGGkFGVQSER | domain HS1_rep | function: molecular association, regulation; intracellular localization | process: cell motility, inhibited | protein binding: ACTB (disrupted) | note: Acetylation prevents localization to membrane ruf?es. | PMID 17643370
- S298 phosphorylation: EKLAKHEsQQDYSKG | domain HS1_rep | function: molecular association, regulation; phosphorylation | process: cell motility, altered; cytoskeletal reorganization; cell adhesion, inhibited | protein binding: 14-3-3 beta (induced); CTNNB1 (disrupted); Vinculin (disrupted) | PMID 19038333; 20363754; 27179075; 31727638
- K309 acetylation: YSKGFGGkYGVQKDR | domain HS1_rep | function: molecular association, regulation; intracellular localization | process: cell motility, inhibited | protein binding: ACTB (disrupted) | note: Acetylation prevents localization to membrane ruf?es. | PMID 17643370
- K319 acetylation: VQKDRMDkNASTFED | domain HS1_rep | function: molecular association, regulation; intracellular localization | process: cell motility, inhibited | protein binding: ACTB (disrupted) | note: Acetylation prevents localization to membrane ruf?es. | PMID 17643370
- T401 phosphorylation: QARAKTQtPPVSPAP | function: intracellular localization | PMID 27758765
- S405 phosphorylation: KTQTPPVsPAPQPTE | function: protein degradation; molecular association, regulation; ubiquitination; protein conformation | process: carcinogenesis, altered; endocytosis, altered; cell motility, induced; cell motility, altered; cell motility, inhibited; cytoskeletal reorganization; cell adhesion, altered | protein binding: N-WASP (induced); WAVE2 (induced) | PMID 20444238; 21079800; 21856159; 24188565; 24265417; 24867096; 26490115
- S418 phosphorylation: TEERLPSsPVYEDAA | function: protein degradation; molecular association, regulation; ubiquitination; protein conformation | process: carcinogenesis, altered; endocytosis, altered; cell motility, induced; cell motility, altered; cell motility, inhibited; cytoskeletal reorganization; cell adhesion, altered | protein binding: N-WASP (induced); WAVE2 (induced) | PMID 20444238; 21079800; 21856159; 24188565; 24867096; 26490115
- Y421 phosphorylation: RLPSSPVyEDAASFK | function: molecular association, regulation | process: carcinogenesis, induced; cell motility, induced; cell adhesion, altered; cytoskeletal reorganization | protein binding: N-WASP (induced); CDH5 (disrupted) | PMID 15056655; 21696810; 24188565; 25682866; 29133485; 32005974; 32727880; 34088320; 36258022; 38126170; 9748248
- Y446 phosphorylation: GTEPEPVySMEAADY | function: protein degradation; molecular association, regulation; intracellular localization | process: cell growth, induced; apoptosis, inhibited | protein binding: PTP1B (induced) | note: p21Cip1 degradation and nuclear export, HASMC proliferation; potentiates apoptosis during prolonged hyperosmotic stress | PMID 18387954; 27363897
- Y470 phosphorylation: AYATEAVyESAEAPG | function: molecular association, regulation; receptor recycling, induced | process: cell growth, induced; cell motility, induced; cell adhesion, altered; cytoskeletal reorganization | protein binding: CDC6 (induced); N-WASP (induced); Arp3 (induced); ARP2 (induced) | PMID 15056655; 24188565; 25077552; 29133485; 38126170; 9748248
- Y486 phosphorylation: YPAEDSTyDEYENDL | function: molecular association, regulation | process: cell motility, induced; cell adhesion, altered; cytoskeletal reorganization | protein binding: N-WASP (induced) | note: invadopodia formation; Tyrosine phosphorylation  is necessary for enhanced S1P barrier enhancement.   ;  ECM invasion as well as transwell and 2D migration;  Regulates membrane ruffling; required for maximal invasion of host cells by C.jejuni; Previous work by the authors showed that src attenuates the actin cross-linking activity of cortactin.  These studies show that transfection with a cortactin mutant (F421/F470/F486) impairs the motility of endothelial cells. | PMID 15056655; 24188565; 29133485; 9748248

Protein: CTTN (cortactin)
Protein type: Actin-binding; Cytoskeletal; Motility/polarity/chemotaxis
UniProt: Q14247
